CAD: innate immunity interactions
Curated in InnateDB. Organism: Homo sapiens.

CAD physically associates with NOD2 (physical association). anti bait coimmunoprecipitation, epithelial cell, colorectal cancer cell line, PMID 22387394